Organism: Staphylococcus aureus (strain Mu50 / ATCC 700699)

Sub-pathway: CO(2) and NH(3) from urea (urease route)
Step 1 of 1: Urease subunit gamma, gene ureA (SAV2288), UniProt P67718, EC 3.5.1.5
  urea + 2 H2O + H(+) = hydrogencarbonate + 2 NH4(+) [RHEA:20557]
  Location: Cytoplasm
  Evidence for the pathway: by sequence model
Step 1 of 1: Urease subunit beta, gene ureB (SAV2289), UniProt P67406, EC 3.5.1.5
  urea + 2 H2O + H(+) = hydrogencarbonate + 2 NH4(+) [RHEA:20557]
  Location: Cytoplasm
  Evidence for the pathway: by sequence model
Step 1 of 1: Urease subunit alpha, gene ureC (SAV2290), UniProt P67403, EC 3.5.1.5
  urea + 2 H2O + H(+) = hydrogencarbonate + 2 NH4(+) [RHEA:20557]
  Cofactors: Ni cation
  Location: Cytoplasm
  Evidence for the pathway: by sequence model

Pathway: urea degradation (nitrogen metabolism) in Staphylococcus aureus (strain Mu50 / ATCC 700699).
